Curated chemical-gene interactions, Comparative Toxicogenomics Database
Organism: Homo sapiens

Interactions in context:
- the compound inhibits the reaction [N-methylhistamine binds to HRH3 protein] (PMID 21928839)

Compound: N-ethyl-3-fluoro-3-(3-fluoro-4-(pyrrolidinylmethyl)phenyl)cyclobutanecarboxamide (MeSH C569672)
